MNXR137137: Transport of N-acetylglucosamine, extracellular

Reaction: PMF (MNXM01) [side 1] + N-acetyl-D-glucosamine (MNXM1105935) [side 1] = PMF (MNXM01) [side 2] + N-acetyl-D-glucosamine (MNXM1105935) [side 2]
Mass and charge balanced. Transport between compartments.
Compounds:
- PMF (MNXM01; mnx:PMF), H, charge 1, SMILES [H+]
- N-acetyl-D-glucosamine (MNXM1105935; chebi:506227), C8H15NO6, charge 0, SMILES CC(=O)N[C@H]1C(O)O[C@H](CO)[C@@H](O)[C@@H]1O

The same reaction in each source database:
- ModelSEED rxn12630 (Transport of N-acetylglucosamine, extracellular; N-Acetyl-D-glucosamine transport via proton symport; Transport of N-acetylglucosamine; U165): H+ [outside] + N-Acetyl-D-glucosamine [outside] = H+ [inside] + N-Acetyl-D-glucosamine [inside]
- VMH ACGAMt2pp: h [periplasm] + N-acetyl-D-glucosamine [periplasm] => h [cytosol] + N-acetyl-D-glucosamine [cytosol]
- VMH ACGAMtr2: h [extracellular] + N-acetyl-D-glucosamine [extracellular] => h [cytosol] + N-acetyl-D-glucosamine [cytosol]
- VMH ACGAMtr2pp: h [periplasm] + N-acetyl-D-glucosamine [periplasm] => h [cytosol] + N-acetyl-D-glucosamine [cytosol]
